Organism: Rattus norvegicus
Source: PhosphoSitePlus regulatory sites

Modified sites with a known effect (1):
- S1900 phosphorylation: WKHERKLsSESQV__ | function: molecular association, regulation | protein binding: DLG1 (disrupted); PSD-95 (disrupted) | PMID 16819975

Protein: Lrp4 (LDL receptor related protein 4)
Protein type: Cell surface; Membrane protein, integral; Receptor, misc.
UniProt: Q9QYP1
